EC 1.1.1.378: L-rhamnose 1-dehydrogenase [NAD(P)(+)]

Reaction catalysed:
- L-rhamnofuranose + NAD(+) = L-rhamnono-1,4-lactone + NADH + H(+)
- L-rhamnofuranose + NADP(+) = L-rhamnono-1,4-lactone + NADPH + H(+)
Comments:
- The enzyme, which occurs in the bacteria Azotobacter vinelandii and Sphingomonas sp. SKA58, is part of the non-phosphorylative degradation pathway for L-rhamnose.
- The enzyme differs in cofactor specificity from EC 1.1.1.173, which is specific for NAD(+) and EC 1.1.1.377.
Class: Oxidoreductases (EC 1.-.-.-) > Acting on the CH-OH group of donors (EC 1.1.-.-) > With NAD(+) or NADP(+) as acceptor (EC 1.1.1.-)
Rhea reactions: L-rhamnofuranose + NAD(+) = L-rhamnono-1,4-lactone + NADH + H(+) (RHEA:12649); L-rhamnofuranose + NADP(+) = L-rhamnono-1,4-lactone + NADPH + H(+) (RHEA:42668)
Pathways recorded on its proteins:
- Carbohydrate degradation; L-rhamnose degradation (2)

Swiss-Prot proteins (2 in 2 organisms):
- Azotobacter vinelandii (strain DJ / ATCC BAA-1303): LRA1 (C1DMX5)
- Sphingomonas sp. (strain SKA58): LRA1 (Q1NEJ0)
